Regulon: VSAK1_09283 regulon
Organism: Vibrio shilonii AK1
Source: RegPrecise 3
Regulator type: Transcription factor
Size: 2 genes in 2 operons
Method: comparative genomics reconstruction; positions are relative to the first gene's start codon
Biological process: Metabolite transport
Regulator family: GntR/MocR
Regulator locus tag: VSAK1_09283
Regulog: VSAK1_09283 - Vibrionales

Regulated operons:
- VSAK1_09283. Sites: AATTGTACC-(0)-GATACAATT at -105 (score 8.5); TATTGTCAC-(1)-ATGACAATC at -10 (score 7.7). Genes: VSAK1_09283: Transcriptional regulator, GntR family.
- PF01810. Sites: GATTGTCAT-(1)-GTGACAATA at -128 (score 7.7); AATTGTATC-(0)-GGTACAATT at -32 (score 8.5). Genes: PF01810 (VSAK1_09278): Transporter, LysE family.
